Organism: Drosophila melanogaster

Ligands in cell-cell communication lists:
- SiaT: listed by FlyPhoneDB2; other; moderate rank; prediction
- kirre: listed by FlyPhoneDB2; Nephrin signaling pathway; high rank; annotation
- [this receptor]: listed by FlyPhoneDB2; other; high rank; annotation

Receptor: sns